# 1,2-diacyl-3-O-[alpha-D-galactosyl-(1->6)-beta-D-galactosyl]-sn-glycerol

SwissLipids class SLM:000500250.
Parent class: Dihexosyldiacylglycerol
Formula: C17H26O15R2
SMILES: OC[C@H]1O[C@H](OC[C@H]2O[C@@H](OC[C@@H](COC([*])=O)OC([*])=O)[C@H](O)[C@@H](O)[C@H]2O)[C@H](O)[C@@H](O)[C@H]1O
ChEBI: CHEBI:28396
Lipid structures in the class: 103
PMIDs: 11696551, 14600212, 19527719, 26494624

1,2-diacyl-3-beta-D-galactosyl-sn-glycerol + UDP-alpha-D-galactose => UDP + H+ + 1,2-diacyl-3-O-[alpha-D-galactosyl-(1->6)-beta-D-galactosyl]-sn-glycerol (RHEA:10521), catalysed by DGD2 (Arabidopsis thaliana), DGD1 (Arabidopsis thaliana)
Proteins acting on it or on its members in Arabidopsis thaliana (Mouse-ear cress): DGD2 (Digalactosyldiacylglycerol synthase 2, chloroplastic), DGD1 (Digalactosyldiacylglycerol synthase 1, chloroplastic)